Reaction: 2-hydroxy-5-(methylthio)-3-oxopent-1-enyl phosphate phosphohydrolase
KEGG reaction R07394

Equation
2-Hydroxy-3-keto-5-methylthiopentenyl-1-phosphate + H2O <=> 1,2-Dihydroxy-5-(methylthio)pent-1-en-3-one + Orthophosphate

Compounds
- H2O (C00001, H2O)
- Orthophosphate (C00009, H3PO4)
- 1,2-Dihydroxy-5-(methylthio)pent-1-en-3-one (C15606, C6H10O3S)
- 2-Hydroxy-3-keto-5-methylthiopentenyl-1-phosphate (C15651, C6H11O6PS)

Substrate-product pairs
- 1,2-Dihydroxy-5-(methylthio)pent-1-en-3-one / 2-Hydroxy-3-keto-5-methylthiopentenyl-1-phosphate (RC02074)

Pathways
- Cysteine and methionine metabolism (map00270)
- Metabolic pathways (map01100)

Modules
- Methionine salvage pathway (M00034)

Enzymes
- acireductone synthase (EC 3.1.3.77)
- 2-hydroxy-3-keto-5-methylthiopentenyl-1-phosphate phosphatase (EC 3.1.3.87)

Orthologs
- 2-hydroxy-3-keto-5-methylthiopentenyl-1-phosphate phosphatase (mtnX, K08966)

Comment
- the second step of two-step reaction (see R07395, R07393+R07394)

Cross-references
- RHEA: 14484
